phenylserine aldolase
Rhea reaction RHEA:21712

Enzyme classification: EC 4.1.2.26, phenylserine aldolase
Equation: L-threo-3-phenylserine = benzaldehyde + glycine
Participants:
- L-threo-3-phenylserine [L-threo-3-phenylserine zwitterion]: CHEBI:57901; formula C9H11NO3, charge 0; SMILES [NH3+][C@H](C(=O)[O-])[C@@H](O)c1ccccc1
- benzaldehyde: CHEBI:17169; formula C7H6O, charge 0; SMILES O=Cc1ccccc1
- glycine [glycine zwitterion]: CHEBI:57305; formula C2H5NO2, charge 0; SMILES [NH3+]CC(=O)[O-]
Reaction SMILES (left to right): [NH3+][C@H](C(=O)[O-])[C@@H](O)C1=CC=CC=C1>>[H]C(=O)C1=CC=CC=C1.[NH3+]CC(=O)[O-]
Status: approved, chemically balanced.
Gene Ontology function: GO:0050179 phenylserine aldolase activity
Cross-references: EcoCyc PHENYLSERINE-ALDOLASE-RXN; MetaCyc PHENYLSERINE-ALDOLASE-RXN; KEGG R01766

Enzymes curated in Swiss-Prot (6 proteins, 6 organisms):
- Ovis aries (Sheep): SHMT1, Serine hydroxymethyltransferase, cytosolic (P35623; physiological direction left-to-right; experimental; PMID:921938)
- Bos taurus (Bovine): SHMT1, Serine hydroxymethyltransferase, cytosolic (Q5E9P9; physiological direction left-to-right; by similarity)
- Homo sapiens (Human): SHMT1, Serine hydroxymethyltransferase, cytosolic (P34896; physiological direction left-to-right; by similarity)
- Mus musculus (Mouse): Shmt1, Serine hydroxymethyltransferase, cytosolic (P50431; physiological direction left-to-right; by similarity)
- Oryctolagus cuniculus (Rabbit): SHMT1, Serine hydroxymethyltransferase, cytosolic (P07511; physiological direction left-to-right; by similarity)
- Pongo abelii (Sumatran orangutan) (Pongo pygmaeus abelii): SHMT1, Serine hydroxymethyltransferase, cytosolic (Q5RFK5; physiological direction left-to-right; by similarity)

Literature: PMID:13566053
